OTO1 Scer roots
GO-CAM causal activity model. Organism: Saccharomyces cerevisiae S288C.
Gene products: OTO1

Activities:
1. activity of OTO1 [GO_REF:0000015]
   occurs in: cellular_component [GO_REF:0000015]
   part of: biological_process [GO_REF:0000015]